A drug

Properties:
- Formula: C23H29NO3
- Exact mass: 367.2147
- Mol weight: 367.48

Efficacy:
- Antipollakisuria, Overactive bladder agent, Muscarinic acetylcholine receptor antagonist

Targets:
- CHRM
- CACNA1C
- CACNA1D
- CACNA1F
- CACNA1S

Pathways of the targets:
- Calcium signaling pathway (hsa04020)
- Neuroactive ligand-receptor interaction (hsa04080)
- Cholinergic synapse (hsa04725)

Metabolism:
- Enzyme: CYP3A4

Interactions:
- Drug interaction

Class:
- Neuropsychiatric agent
- DG01491  Muscarinic cholinergic receptor antagonist
- Metabolizing enzyme substrate
- DG01633  CYP3A/CYP3A4 substrate
- DG02913  CYP3A4 substrate

Name of this drug: Propiverine (INN)
KEGG drug D08441

Classification:
- Anatomical Therapeutic Chemical (ATC) classification > G GENITO URINARY SYSTEM AND SEX HORMONES > G04 UROLOGICALS > G04B UROLOGICALS > G04BD Drugs for urinary frequency and incontinence > G04BD06 Propiverine
- Drug groups > Neuropsychiatric agent > DG01491  Muscarinic cholinergic receptor antagonist > DG00479  Propiverine
- Drug groups > Metabolizing enzyme substrate > DG01633  CYP3A/CYP3A4 substrate > DG02913  CYP3A4 substrate > DG00479  Propiverine
- Target-based classification of drugs > G Protein-coupled receptors > Rhodopsin family > Acetylcholine (muscarinic) > CHRM
- Target-based classification of drugs > Ion channels > Voltage-gated ion channels > Calcium channels > CACNA1-L
- Drug metabolizing enzymes and transporters [br08309.html] > Drug metabolizing enzymes

Comment:
- Same as: C07852
- ATC code: G04BD06
- Chemical structure group: DG00479
- Product (DG00479): D01007<JP>

Cross-references:
- CAS: 60569-19-9
- PubChem: 96025127
- ChEBI: 8493
- LigandBox: D08441
- J-GLOBAL: J128.608K
